TRGC2 (Homo sapiens): relations recorded in Comparative Toxicogenomics Database

TRGC2 is affected by 17beta-estradiol [PMID 19619570]; 2,3,7,8-tetrachlorodibenzodioxine [PMID 19619570]; Zinc deficiency [PMID 16979875]; phorbol 13-acetate 12-myristate [PMID 16979875].